6-anilino-5,8-quinolinedione
organism not stated, Comparative Toxicogenomics Database, MeSH C041715

6-anilino-5,8-quinolinedione results in increased activity of protein:
- MAPK1, MAPK3 (PMID 10617604)

Effects on cell and tissue processes:
- 6-anilino-5,8-quinolinedione promotes the reaction [TNF protein results in increased apoptotic process], in Human Umbilical Vein Endothelial Cells (PMID 9738946)
- 8-bromocyclic GMP inhibits the reaction [6-anilino-5,8-quinolinedione promotes the reaction [TNF protein results in increased apoptotic process]], in Human Umbilical Vein Endothelial Cells (PMID 9738946)
- S-Nitroso-N-Acetylpenicillamine inhibits the reaction [6-anilino-5,8-quinolinedione promotes the reaction [TNF protein results in increased apoptotic process]], in Human Umbilical Vein Endothelial Cells (PMID 9738946)
- 6-anilino-5,8-quinolinedione results in increased positive regulation of superoxide anion generation (PMID 9630350)
